axon development and synapse formation in motor neurons enabled by vwa1 (D. rerio)
Organism: Danio rerio
Type: Gene Ontology causal activity model
Gene products: vwa1

Activities:
1. activity of vwa1 [PMID 33559681]
   is causally upstream of or within axonogenesis [PMID 33559681]
2. activity of vwa1 [PMID 33559681]
   is causally upstream of or within synaptic assembly at neuromuscular junction [PMID 33559681]
Other statements:
- axonogenesis
- molecular_function
- synaptic assembly at neuromuscular junction
- vwa1